MNXR163289: Xylulose-5-phosphate: Pi antiporter

Reaction: D-xylulose 5-phosphate (MNXM186) [side 1] + phosphate (MNXM9) [side 2] = D-xylulose 5-phosphate (MNXM186) [side 2] + phosphate (MNXM9) [side 1]
Mass and charge balanced. Transport between compartments.

The same reaction in each source database:
- BiGG Xu5PPi_th (Xylulose-5-phosphate: Pi antiporter): Phosphate [cytosol] + D-Xylulose 5-phosphate [chloroplast] = D-Xylulose 5-phosphate [cytosol] + Phosphate [chloroplast]
